A compound

Properties:
- Formula: C25H41N2O19R

Reactions:
- CMP-N-acetylneuraminate + this compound <=> CMP + alpha-N-Acetylneuraminyl-2,3-beta-D-galactose-1,3-(alpha-N-acetylneuraminyl-2,6)-N-acetyl-D-galactosaminyl-R (R04635, EC 2.4.3.7)

The compound described above: alpha-N-Acetylneuraminyl-2,3-beta-D-galactosyl-1,3-N-acetyl-D-galactosaminyl-R
KEGG compound C04885
Also called: N-Acetyl-alpha-neuraminyl-(2->3)-beta-D-galactosyl-(1->3)-N-acetyl-D-galactosaminyl-R

Comment:
- Generic compound in reaction hierarchy

Cross-references:
- PubChem: 7437
- ChEBI: 16901
